# Zagotenemab (USAN)
KEGG drug D11533

[Properties]
  Formula: C6448H9976N1712O2026S44
  Exact mass: 145215.7934
  Mol weight: 145305.40
  Type: Peptide Monoclonal antibody
  Sequence: (Heqvy chain) EVQLVQSGAE VKKPGESLKI SCKGSGYTFS NYWIEWVRQM PGKGLEWMGE ILPGSDSIKY EKNFKGQVTI SADKSISTAY LQWSSLKASD TAMYYCARRG NYVDDWGQGT LVTVSSASTK GPSVFPLAPC SRSTSESTAA LGCLVKDYFP EPVTVSWNSG ALTSGVHTFP AVLQSSGLYS LSSVVTVPSS SLGTKTYTCN VDHKPSNTKV DKRVESKYGP PCPPCPAPEA AGGPSVFLFP PKPKDTLMIS RTPEVTCVVV DVSQEDPEVQ FNWYVDGVEV HNAKTKPREE QFNSTYRVVS VLTVLHQDWL NGKEYKCKVS NKGLPSSIEK TISKAKGQPR EPQVYTLPPS QEEMTKNQVS LTCLVKGFYP SDIAVEWESN GQPENNYKTT PPVLDSDGSF FLYSRLTVDK SRWQEGNVFS CSVMHEALHN HYTQKSLSLS LG (Light chain) EIVLTQSPGT LSLSPGERAT LSCRSSQSLV HSNQNTYLHW YQQKPGQAPR LLIYKVDNRF SGIPDRFSGS GSGTDFTLTI SRLEPEDFAV YYCSQSTLVP LTFGGGTKVE IKRTVAAPSV FIFPPSDEQL KSGTASVVCL LNNFYPREAK VQWKVDNALQ SGNSQESVTE QDSKDSTYSL SSTLTLSKAD YEKHKVYACE VTHQGLSSPV TKSFNRGEC (Disulfide bridge: H22-H96, H130-L219, H143-H199, H222-H'222, H225-H'225, H257-H317, H363-H421, H'22-H'96, H'130-L'219, H'143-H'199, H'257-H'317, H'363-H'421, L23-L93, L139-L199, L'23-L'93, L'139-L'199)

[Efficacy]
  Anti-tau protein antibody

[Targets]
  MAPT (TAU)

[Pathways of the targets]
  MAPK signaling pathway (hsa04010)
  Alzheimer disease (hsa05010)
  Pathways of neurodegeneration - multiple diseases (hsa05022)

[Classification]
  Target-based classification of drugs > Not elsewhere classified > Cellular process > Cytoskeleton > MAPT (TAU)

[Comment]
  Treatment of Alzheimer's disease and other tauopathies

[Cross-references]
  CAS: 2019133-28-7
  PubChem: 384585509
